MNXR191801: 3alpha-hydroxysteroid dehydrogenase (Re-specific)

Reaction: NAD(P) (MNXM137) + 3beta-hydroxy-5alpha-pregnane-20-one (MNXM734599) = NAD(P)H (MNXM162231) + 5alpha-pregnane-3,20-dione (MNXM726449)
Not balanced or not checked.
Compounds:
- NAD(P) (MNXM137; metacycM:NAD-P-OR-NOP), C21H25N7O14P2*, charge -1, SMILES [*]O[C@@H]1[C@H](O)[C@@H](COP(=O)([O-])OP(=O)([O-])OC[C@H]2O[C@@H]([N+]3=CC=CC(C(N)=O)=C3)[C@H](O)[C@@H]2O)O[C@H]1N1C=NC2=C(N)N=CN=C21
- 3beta-hydroxy-5alpha-pregnane-20-one (MNXM734599; chebi:11909), C21H34O2, charge 0, SMILES CC(=O)[C@H]1CC[C@H]2[C@@H]3CC[C@H]4C[C@@H](O)CC[C@]4(C)[C@H]3CC[C@]12C
- NAD(P)H (MNXM162231; metacycM:NADH-P-OR-NOP), C21H26N7O14P2*, charge -2, SMILES [*]O[C@@H]1[C@H](O)[C@@H](COP(=O)([O-])OP(=O)([O-])OC[C@H]2O[C@@H](N3C=CCC(C(N)=O)=C3)[C@H](O)[C@@H]2O)O[C@H]1N1C=NC2=C1N=CN=C2N
- 5alpha-pregnane-3,20-dione (MNXM726449; chebi:28952), C21H32O2, charge 0, SMILES CC(=O)[C@H]1CC[C@H]2[C@@H]3CC[C@H]4CC(=O)CC[C@]4(C)[C@H]3CC[C@]12C
EC numbers: 1.1.1.213 (3alpha-hydroxysteroid dehydrogenase (Re-specific))

The same reaction in each source database:
- ModelSEED rxn40705: 3beta-Hydroxy-5alpha-pregnane-20-one + NAD-P-OR-NOP = H+ + 5alpha-Pregnane-3,20-dione + NADH-P-OR-NOP
